enabled by CEP128 Hsap PMID:35296684
GO-CAM causal activity model. Organism: Homo sapiens.
Gene products: CEP128, CEP170, NIN

Activities:
1. activity of CEP128 [PMID 35296684]
   is causally upstream of or within sperm flagellum assembly [PMID 35296684]
2. activity of CEP128 [PMID 35296684]
   is causally upstream of or within motile cilium assembly [PMID 35296684]
3. activity of CEP128 [PMID 35296684]
   is causally upstream of or within step 4 (regulation of gene expression) [PMID 35296684]
4. regulation of gene expression
   primary input: CEP170 [PMID 35296684]; NIN [PMID 35296684]
Other statements:
- CEP128 (located in ciliary basal body) [PMID 35296684]
- CEP128 (located in sperm head-tail coupling apparatus) [PMID 35296684]